N-Methylhydantoin (cpd01679) in ModelSEED biochemistry

formula C4H6N2O2, charge 0, mass 114.0; SMILES Cn1cc(O)[nH]c1=O; InChIKey WCVGQOGBFWDYSI-UHFFFAOYSA-N

Synonyms: 1-Methylhydantoin; 1-methylimidazolidine-2,4-dione; N-methylimidazolidine-2,4-dione; Dioxy-creatinine; N-Methylimidazolidine-2,4-dione

KEGG C02565; MetaCyc N-METHYLHYDANTOIN; ChEBI 16354

Formed in:
- H2O + H+ + Creatinine => NH3 + N-Methylhydantoin (rxn02090, EC 3.5.4.1, 3.5.4.21)
Consumed in:
- 2 H2O + ATP + N-Methylhydantoin => ADP + Phosphate + 2 H+ + N-Carbamoylsarcosine (rxn02281, EC 3.5.2.14)